Receptor: SEMA5A
Organism: Homo sapiens
Protein name: Semaphorin-5A

Ligands in cell-cell communication lists:
PLXNB3 (Plexin-B3): listed by Baccin 2019 (via LIANA), HPMR (via LIANA), NicheNet v1; most lists have ligand and receptor the other way round; predicted
MET (Hepatocyte growth factor receptor): listed by Cellinker (via LIANA), HPMR (via LIANA); most lists have ligand and receptor the other way round
MET+PLXNB3: listed by Baccin 2019 (via LIANA)
SEMA4G (Semaphorin-4G): listed by Cellinker (via LIANA)